MNXR165584: galactolipase

Reaction: 3-beta-D-galactosyl-sn-glycerol + 2 a fatty acid = a 1,2-diacyl-3-O-(beta-D-galactosyl)-sn-glycerol + 2 H2O
Not balanced or not checked.
Compounds:
- 3-beta-D-galactosyl-sn-glycerol (MNXM1105770; chebi:15754), C9H18O8, charge 0, SMILES OC[C@@H](O)CO[C@@H]1O[C@H](CO)[C@H](O)[C@H](O)[C@H]1O
- a fatty acid (MNXM1371144; chebi:28868), CO2*, charge -1, SMILES [*]C(=O)[O-]
- a 1,2-diacyl-3-O-(beta-D-galactosyl)-sn-glycerol (MNXM741362; chebi:17615), C11H16O10*2, charge 0, SMILES [*]C(=O)OC[C@H](CO[C@@H]1O[C@H](CO)[C@H](O)[C@H](O)[C@H]1O)OC([*])=O
- H2O (WATER; mnx:WATER), H2O, charge 0, SMILES [H]O[H]
EC numbers: 3.1.1.26 (galactolipase)

The same reaction in each source database:
- Rhea 13189: a 1,2-diacyl-3-O-(beta-D-galactosyl)-sn-glycerol + 2 H2O = 3-beta-D-galactosyl-sn-glycerol + 2 a fatty acid + 2 H(+)
